IMP biosynthesis via de novo pathway in Streptococcus pneumoniae (strain Hungary19A-6)

Class: Purine metabolism

Sub-pathway: 5-amino-1-(5-phospho-D-ribosyl)imidazole from N(2)-formyl-N(1)-(5-phospho-D-ribosyl)glycinamide
Step 2 of 2: Phosphoribosylformylglycinamidine cyclo-ligase, gene purM (SPH_0154), UniProt B1I7V5, EC 6.3.3.1
  2-formamido-N(1)-(5-O-phospho-beta-D-ribosyl)acetamidine + ATP = 5-amino-1-(5-phospho-beta-D-ribosyl)imidazole + ADP + phosphate + H(+) [RHEA:23032]
  Location: Cytoplasm
  Evidence for the pathway: by sequence model

Sub-pathway: 5-amino-1-(5-phospho-D-ribosyl)imidazole-4-carboxamide from 5-amino-1-(5-phospho-D-ribosyl)imidazole-4-carboxylate
Step 1 of 2: Phosphoribosylaminoimidazole-succinocarboxamide synthase, gene purC (SPH_0150), UniProt B1I7V1, EC 6.3.2.6
  5-amino-1-(5-phospho-D-ribosyl)imidazole-4-carboxylate + L-aspartate + ATP = (2S)-2-[5-amino-1-(5-phospho-beta-D-ribosyl)imidazole-4-carboxamido]succinate + ADP + phosphate + 2 H(+) [RHEA:22628]
  Evidence for the pathway: by sequence model

Sub-pathway: 5-formamido-1-(5-phospho-D-ribosyl)imidazole-4-carboxamide from 5-amino-1-(5-phospho-D-ribosyl)imidazole-4-carboxamide (10-formyl THF route)
Step 1 of 1: Bifunctional purine biosynthesis protein PurH, gene purH (SPH_0157), UniProt B1I7V8, EC 2.1.2.3, 3.5.4.10
  (6R)-10-formyltetrahydrofolate + 5-amino-1-(5-phospho-beta-D-ribosyl)imidazole-4-carboxamide = 5-formamido-1-(5-phospho-D-ribosyl)imidazole-4-carboxamide + (6S)-5,6,7,8-tetrahydrofolate [RHEA:22192]
  IMP + H2O = 5-formamido-1-(5-phospho-D-ribosyl)imidazole-4-carboxamide [RHEA:18445]
  Evidence for the pathway: by sequence model

Sub-pathway: IMP from 5-formamido-1-(5-phospho-D-ribosyl)imidazole-4-carboxamide
Step 1 of 1: Bifunctional purine biosynthesis protein PurH, gene purH (SPH_0157), UniProt B1I7V8, EC 2.1.2.3, 3.5.4.10
  (6R)-10-formyltetrahydrofolate + 5-amino-1-(5-phospho-beta-D-ribosyl)imidazole-4-carboxamide = 5-formamido-1-(5-phospho-D-ribosyl)imidazole-4-carboxamide + (6S)-5,6,7,8-tetrahydrofolate [RHEA:22192]
  IMP + H2O = 5-formamido-1-(5-phospho-D-ribosyl)imidazole-4-carboxamide [RHEA:18445]
  Evidence for the pathway: by sequence model
